# CAMK2A (calcium/calmodulin dependent protein kinase II alpha)

Organism: Homo sapiens
Source: PhosphoSitePlus regulatory sites

Modified sites with a known effect (5):
- T253 phosphorylation: DLINKMLtINPSKRI | domain Pkinase | process: cytoskeletal reorganization | PMID 20060891
- T286 phosphorylation: SCMHRQEtVDCLKKF | function: molecular association, regulation; intracellular localization; enzymatic activity, induced | protein binding: NMDAR2B (induced) | note: regulates LTP, fear memory, spatial learning | PMID 28636948
- T305 phosphorylation: KLKGAILtTMLATRN | function: molecular association, regulation; intracellular localization | protein binding: NMDAR2B (disrupted) | note: T305/306 autophosphorylation | PMID 16436603; 21768120
- T306 phosphorylation: LKGAILTtMLATRNF | function: molecular association, regulation; intracellular localization; enzymatic activity, inhibited; phosphorylation | protein binding: NMDAR2B (disrupted) | note: inhibits phosphorylation at T286, regulates LTP, fear memory, spatial learning | PMID 28636948
- S332 phosphorylation: DGVKKRKsSSSVQLM | function: intracellular localization | note: blocks nuclear localization | PMID 9677407

Protein type: EC 2.7.11.17; KINASE; Kinase, protein; Protein kinase, CAMK; Protein kinase, Ser/Thr (non-receptor)
UniProt: Q9UQM7-2
